Deposition of ionising energy leading to population decline via mitochondrial dysfunction
Adverse outcome pathway 387, AOP-Wiki. Short name: ROS production leading to population decline via mitochondrial dysfunction

Abstract:
Ionising and non-ionizing radiation may excite and/or ionize intracellular water molecules to increase production of reactive oxygen species (ROS). Such excessive ROS production can trigger a reduction in the mitochondrial membrane potential, reduce oxidative phosphorylation and reduce ATP production. Reduction in the ATP pool may consequently reduce available energy to support development (size and weight) and/or reproduction (number of organisms and/or leaves) to reduce the overall population.

Events in order:
1. Molecular initiating event: Deposition of Energy [molecular level]
2. Key event: Decrease, ATP production [cellular level]
3. Key event: Increase, Reactive oxygen species [cellular level]
4. Key event: Decrease, Mitochondrial membrane potential [cellular level]
5. Key event: Oxidative phosphorylation, decreased [cellular level]
6. Key event: Mitochondrial ATP production, decreased [cellular level]
7. Adverse outcome: Decrease, Reproduction [individual level]
8. Adverse outcome: Decrease, Population growth rate [population level]

Causal links:
- Deposition of Energy leads to Increase, Reactive oxygen species (adjacent, evidence high, quantitative understanding high)
- Increase, Reactive oxygen species leads to Decrease, Mitochondrial membrane potential (adjacent, evidence high, quantitative understanding high)
- Decrease, Mitochondrial membrane potential leads to Oxidative phosphorylation, decreased (adjacent, evidence moderate, quantitative understanding moderate)
- Decrease, Mitochondrial membrane potential leads to Mitochondrial ATP production, decreased (adjacent, evidence high, quantitative understanding high)
- Oxidative phosphorylation, decreased leads to Mitochondrial ATP production, decreased (adjacent, evidence high, quantitative understanding high)
- Mitochondrial ATP production, decreased leads to Decrease, Reproduction (adjacent, evidence moderate, quantitative understanding moderate)
- Decrease, Reproduction leads to Decrease, Population growth rate (adjacent, evidence high, quantitative understanding high)

Prototypical stressors: Ionizing Radiation; Gamma radiation; Ultraviolet B radiation

Taxa (evidence): Lemna minor (high)
Life stages: Adult, reproductively mature (high)
Sex: Unspecific (high), Hermaphrodite (low)

Evidence for chemical initiation (Deposition of Energy):
It is well documented that ionizing radiation( (eg. X-rays, gamma, photons, alpha, beta, neutrons, heavy ions) leads to energy deposition on the atoms and molecules of the substrate. Many studies, have demonstrated that the type of radiation and distance from source has an impact on the pattern of energy deposition (Alloni, et al. 2014). High linear energy transfer (LET) radiation has been associated with higher-energy deposits (Liamsuwan et al., 2014) that are more densely-packed and cause more complex effects within the particle track (Hada and Georgakilas, 2008; Okayasu, 2012ab; Lorat et al., 2015; Nikitaki et al., 2016) in comparison to low LET radiation. Parameters such as mean lineal energy, dose mean lineal energy, frequency mean specific energy and dose mean specific energy can impact track structure of the traversed energy into a medium (Friedland et al., 2017). The detection of energy deposition by ionizing radiation can be demonstrated with the use of fluorescent nuclear track detectors (FNTDs). FNTDs used in conjunction with fluorescent microscopy, are able to visualize radiation tracks produced by ionizing radiation (Niklas et al., 2013; Kodaira et al., 2015; Sawakuchi and Akselrod, 2016). In addition, these FNTD chips can quantify the LET of primary and secondary radiation tracks up to 0.47 keV/um (Sawakuchi and Akselrod, 2016). This co-visualization of the radiation tracks and the cell markers enable the mapping of the radiation trajectory to specific cellular compartments, and the identification of accrued damage (Niklas et al., 2013; Kodaira et al., 2015). There are no known chemical initiators or prototypes that can mimic the MIE.

Regulatory relevance (Decrease, Population growth rate):
Maintenance of sustainable fish and wildlife populations (i.e., adequate to ensure long-term delivery of valued ecosystem services) is a widely accepted regulatory goal upon which risk assessments and risk management decisions are based.

Overall assessment:
The evidence for the MIE, KE and AO were considered Moderate to High for all Key Events and Key Event Relationships. The overall assessment of the AOP were considered moderate.

Domain of applicability:
Taxonomic: all primary producers
Life stage: all stages
Sex: both genders (dioecious plants) and not relevant (hermaphrodites)
Stressors: Ionizing radiation, Ultraviolet B radiation (UVB)

Essentiality of the key events:
The essentiality of all key events was considered as Moderate to High. Essentiality evaluations were mainly based on specifically designed studies demonstrating the expected effect pattern predicted by the AOP to occur after exposure to Cobalt-60 external radiation and Ultraviolet B (UVB) radiation.

Weight of evidence:
Biological Plausibility:
Empirical Evidence:
Overall confidence in the AOP:

Quantitative considerations:
Quantitative data were generated in studies with the freshwater macrophyte Lemna minor exposed to external gamma radiation from a Cobalt-60 source (Ionising radiation) and artifical ultraviolet B radiation (UVB). The quantitative understanding of the AOP was therefore considered to be Moderate for these species.

References:
Xie, L., Solhaug, K. A., Song, Y., Brede, D. A., Lind, O. C., Salbu, B., & Tollefsen, K. E. (2019). Modes of action and adverse effects of gamma radiation in an aquatic macrophyte Lemna minor. Science of the Total Environment, 680, 23-34.
Xie, L., Solhaug, K. A., Song, Y., Johnsen, B., Olsen, J. E., & Tollefsen, K. E. (2020). Effects of artificial ultraviolet B radiation on the macrophyte Lemna minor: a conceptual study for toxicity pathway characterization. Planta, 252(5), 1-18.